# E2_UBIQUITIN_CONJUGATING_ENZYME

Organism: Arabidopsis thaliana
Source: PlantGSEA

E2 - Ubiquitin Conjugating Enzyme

Genes (46):
- AT1G62190 (Kua-ubiquitin conjugating enzyme hybrid localization domain-containing protein)
- AT2G22890 (Kua-ubiquitin conjugating enzyme hybrid localization domain-containing protein)
- AT2G32790 (Ubiquitin-conjugating enzyme family protein)
- AT3G12775 (ubiquitin-conjugating enzyme family protein)
- ATUBC2-1 (Ubiquitin-conjugating enzyme family protein)
- ELC (Ubiquitin-conjugating enzyme/RWD-like protein)
- ELC-Like (ELCH-like protein)
- FADA (fatty acid desaturase A)
- MMZ1 (MMS ZWEI homologue 1)
- MMZ2 (MMS ZWEI homologue 2)
- PEX4 (peroxin4)
- PHO2 (phosphate 2)
- SCE1 (sumo conjugation enzyme 1)
- UBC1 (ubiquitin carrier protein 1)
- UBC10 (ubiquitin-conjugating enzyme 10)
- UBC11 (ubiquitin-conjugating enzyme 11)
- UBC12 (ubiquitin-conjugating enzyme 12)
- UBC13 (ubiquitin-conjugating enzyme 13)
- UBC14 (ubiquitin-conjugating enzyme 14)
- UBC16 (ubiquitin-conjugating enzyme 16)
- UBC17 (ubiquitin-conjugating enzyme 17)
- UBC18 (ubiquitin-conjugating enzyme 18)
- UBC19 (ubiquitin-conjugating enzyme19)
- UBC2 (ubiquiting-conjugating enzyme 2)
- UBC20 (ubiquitin-conjugating enzyme 20)
- UBC22 (ubiquitin-conjugating enzyme 22)
- UBC23 (ubiquitin-conjugating enzyme 23)
- UBC25 (ubiquitin-conjugating enzyme 25)
- UBC27 (ubiquitin-conjugating enzyme 27)
- UBC28 (ubiquitin-conjugating enzyme 28)
- UBC29 (ubiquitin-conjugating enzyme 29)
- UBC3 (ubiquitin-conjugating enzyme 3)
- UBC30 (ubiquitin-conjugating enzyme 30)
- UBC31 (ubiquitin-conjugating enzyme 31)
- UBC32 (ubiquitin-conjugating enzyme 32)
- UBC33 (ubiquitin-conjugating enzyme 33)
- UBC34 (ubiquitin-conjugating enzyme 34)
- UBC35 (ubiquitin-conjugating enzyme 35)
- UBC36 (ubiquitin-conjugating enzyme 36)
- UBC37 (ubiquitin-conjugating enzyme 37)
- UBC4 (ubiquitin conjugating enzyme 4)
- UBC5 (ubiquitin-conjugating enzyme 5)
- UBC6 (ubiquitin-conjugating enzyme 6)
- UBC7 (ubiquitin-conjugating enzyme E2)
- UBC8 (ubiquitin conjugating enzyme 8)
- UBC9 (ubiquitin conjugating enzyme 9)

Collection: other
